EC 1.14.19.9, tryptophan 7-halogenase (SABIO-RK enzyme)
Other names: RebH; L-tryptophan:FADH2 oxidoreductase (7-halogenating); PrnA
Class: Oxidoreductases > Acting on paired donors with incorporation of molecular oxygen > With oxidation of a pair of donors resulting in the reduction of molecular oxygen to two molecules of water

Reactions measured:
- Cl- + H+ + L-Tryptophan + O2 + FADH2 <-> 2 H2O + FAD + 7-Chloro-L-tryptophan